Dias2019 - GSM model of S. pneumoniae R6 (BioModels BIOMD0000001090): Nicotinate and nicotinamide metabolism
Organism: Streptococcus pneumoniae R6
9 reactions and 7 genes.

- ATP + NAD+ → NADP+ + ADP in the cytoplasmic. ATP+NAD+=>ADP+NADP+ (EC 2.7.1.23), encoded by ppnK. KEGG R00104.
- Nicotinamide D-ribonucleotide + H+ + ATP → Diphosphate + NAD+ in the cytoplasmic. ATP+NicotinamideD-ribonucleotide+H+=>Diphosphate+NAD+ (EC 2.7.7.1, 2.7.7.18), encoded by nadD. KEGG R00137.
- H2O + Nicotinamide D-ribonucleotide + H+ ⇌ Nicotinamide-beta-riboside + Orthophosphate in the cytoplasmic. NicotinamideD-ribonucleotide+H2O+H+<=>Nicotinamide-beta-riboside+Orthophosphate (EC 3.1.3.5), encoded by spr1057. KEGG R02323.
- Nicotinamide-beta-riboside + Orthophosphate ⇌ H+ + alpha-D-Ribose 1-phosphate + Nicotinamide in the cytoplasmic. Nicotinamide-beta-riboside+Orthophosphate<=>Nicotinamide+alpha-D-Ribose1-phosphate+H+ (EC 2.4.2.1), encoded by pnp or deoD. KEGG R02294.
- Nicotinate D-ribonucleoside + Orthophosphate ⇌ Nicotinate + H+ + alpha-D-Ribose 1-phosphate in the cytoplasmic. NicotinateD-ribonucleoside+Orthophosphate<=>Nicotinate+alpha-D-Ribose1-phosphate+H+ (EC 2.4.2.1), encoded by pnp or deoD. KEGG R02295.
- 5-Phospho-alpha-D-ribose 1-diphosphate + Nicotinate + H+ → Nicotinate D-ribonucleotide + Diphosphate in the cytoplasmic. Nicotinate+5-Phospho-alpha-D-ribose1-diphosphate+H+=>NicotinateD-ribonucleotide+Diphosphate (EC 2.4.2.11), encoded by spr1277. KEGG R01724.
- ATP + Nicotinate D-ribonucleotide → Deamino-NAD+ + Diphosphate in the cytoplasmic. ATP+NicotinateD-ribonucleotide=>Diphosphate+Deamino-NAD+ (EC 2.7.7.1, 2.7.7.18), encoded by nadD. KEGG R03005.
- NH3 + Deamino-NAD+ + ATP → AMP + Diphosphate + NAD+ in the cytoplasmic. ATP+Deamino-NAD++NH3=>AMP+Diphosphate+NAD+ (EC 6.3.1.5, 6.3.5.1), encoded by nadE. KEGG R00189.
- H2O + Nicotinate D-ribonucleotide → Nicotinate D-ribonucleoside + Orthophosphate in the cytoplasmic. NicotinateD-ribonucleotide+H2O=>NicotinateD-ribonucleoside+Orthophosphate (EC 3.1.3.5), encoded by spr1057. KEGG R03346.

Genes: pnp, deoD, ppnK, nadE, spr1277, nadD, spr1057